# The Dihydrodehydrodiconiferyl alcohol 9'-O-β-D-glucoside (DDDC9G) Family (TC 1.D.26)

Transporter Classification Database family. Class 1: Channels/Pores; subclass 1.D: Non-Ribosomally Synthesized Channels.

Dihydrodehydrodiconiferyl alcohol 9'-O-β-D-glucoside (DDDC9G) has antifungal activity. Choi et al. (2012) showed that DDDC9G perturbed the fungal plasma membrane and induced membrane-depolarization. The antifungal effects of DDDC9G upon the fungal plasma membrane were through the formation of pores with radii between 0.74nm and 1.4nm.